Class: catalytic receptor

Ligands:
1. Approved drug: zilurgisertib (inhibitor, inhibition; pIC50 6.5; human)
2. LDN-214117 (inhibitor, inhibition; pIC50 7.6; human; PMID 25101911)
3. ML347 (inhibitor, inhibition; pIC50 7.3; human; PMID 23639540)
4. compound 13a [PMID: 23639540] (inhibitor, inhibition, non-selective; pIC50 7.4; human; PMID 23639540)
5. compound 13d [PMID: 23639540] (inhibitor, inhibition; pIC50 8.3; human; PMID 23639540)
6. compound 13r [PMID: 23639540] (inhibitor, inhibition, non-selective; pIC50 8.3; human; PMID 23639540)
7. panulisib (inhibitor, inhibition; pIC50 7.3; human; PMID 25700704)

Target: activin A receptor type IL
Family: Type I receptor serine/threonine kinases
Genes: human ACVRL1; mouse Acvrl1; rat Acvrl1